EC 4.2.1.B22: galactarate dehydratase (2-oxo-D-threo-4,5-dihydroadipate) (BRENDA)
Reaction: galactarate = 2-oxo-D-threo-4,5-dihydroxyadipate + H2O
Class: Lyases > Carbon-oxygen lyases > Hydro-lyases
Synonyms: GalrD-II, Ob2843